EC 2.7.1.204: protein-Npi-phosphohistidine-D-galactose phosphotransferase (BRENDA)
Reaction: [protein]-Npi-phospho-L-histidine + D-galactose[side 1] = [protein]-L-histidine + D-galactose 6-phosphate[side 2]
Class: Transferases > Transferring phosphorus-containing groups > Phosphotransferases with an alcohol group as acceptor
Synonyms: D-galactose PTS permease, EIIGal, phosphotransferase system permease specific for galactose

Protein:
- Streptococcus gordonii [Zeng 2012]
- serotype C; Streptococcus mutans, Streptococcus mutans UA159 [Zeng 2013]

Natural substrates and products:
- [protein]-Npi-phospho-L-histidine + D-galactose[side 1] -> [protein]-L-histidine + D-galactose 6-phosphate[side 2]; Streptococcus gordonii, Streptococcus mutans, Streptococcus mutans UA159 [Zeng 2012, Zeng 2013]

Expression:
- up-regulated (gene expression is markedly upregulated in cells growing on D-galactose); Streptococcus gordonii [Zeng 2012]

Localisation:
- membrane; Streptococcus gordonii, Streptococcus mutans [Zeng 2012, Zeng 2013]

Names used:
- D-galactose PTS permease; Streptococcus gordonii [Zeng 2012]
- EIIGal; Streptococcus gordonii, Streptococcus mutans [Zeng 2012, Zeng 2013]
- phosphotransferase system permease specific for galactose; Streptococcus mutans [Zeng 2013]

References:
[Zeng 2012] Zeng, L.; Martino, N.; Burne, R. Two gene clusters coordinate galactose and lactose metabolism in Streptococcus gordonii (2012), Appl. Environ. Microbiol., 78, 5597-5605.
[Zeng 2013] Zeng, L.; Xue, P.; Stanhope, M.; Burne, R. A galactose-specific sugar: Phosphotransferase permease is prevalent in the non-core genome of Streptococcus mutans (2013), Mol. Oral Microbiol., 28, 292-301.